17alpha-hydroxyprogesterone (Homo sapiens): relations recorded in Comparative Toxicogenomics Database

17alpha-hydroxyprogesterone is used to produce androst-4-ene-3,17-dione [PMID 7578007, 10049998, 10406467, 12915666].
17alpha-hydroxyprogesterone reacts with androst-5-ene-3,17-dione.